Pathway figure: To identify coherent networks of genes influenced directly by smoking, we examined the potential interconnections of the 310 genes identified in the genome wide methylation analysis using PPI information in the STRING database
Paper: Genetically Contextual Effects of Smoking on Genome Wide DNA Methylation. Meeshanthini V. Dogan, et al. Am J Med Genet B Neuropsychiatr Genet. ;174(6):595-607. PMC5561723, Figure 2
Candidate Homo sapiens genes, from OCR of the figure and alias matching: ZNF217, ETS2, ITPK1, GNG12, CBX4, TSHR, RPTOR, RARG, LDHB, ADCY9, ME3, UPF1, RARA, SMG6, PTGDR2, EXOC2, RALA, NFE2L2, CCR9, ARHGDIA, TRIO, SKI, NEDD9, ARHGAP25, GATA3, SMAD3, RCC2, PTAFR, BRCA2, ENO3, ARRB1, ZAP70, TBCD, CD247, CD44, HNRNPF, SAFB, LPP, PER3

Caption: To identify coherent networks of genes influenced directly by smoking, we examined the potential interconnections of the 310 genes identified in the genome wide methylation analysis using PPI information in the STRING database. 302 of the 310 genes matched with a protein in the database. This network is shown in . In this figure, only nodes with edges are shown. Also, only edges with the highest confidence interaction score of 0.9 or larger were retained to focus on patterns of known significance. The colors of the edges represent interaction types and are elaborated in the figure legend. This network consisted of 302 nodes, 84 edges (61 expected by chance, PPI enrichment p-value=0.00355) with an average node degree of 0.556. This suggests that smoking is producing changes relevant to protein expression that may have coordinated functions due to their potential to interact with each other physically. Using GO miner analyses, the network portrayed in mapped to 141 biological process GO pathways at an FDR of 5%. The top 10 pathways are listed are listed in . Of those 141 GO pathways, the largest number of proteins, 124 (41%), was observed in the regulation of metabolic process pathway (GO:0019222) with an FDR p-value of 0.000393.
